Organism: Mycolicibacterium gilvum (strain PYR-GCK) (Mycobacterium gilvum (strain PYR-GCK))

Sub-pathway: N(2)-acetyl-L-ornithine from L-glutamate
Step 2 of 4: Acetylglutamate kinase, gene argB (Mflv_3528), UniProt A4T9V7, EC 2.7.2.8
  N-acetyl-L-glutamate + ATP = N-acetyl-L-glutamyl 5-phosphate + ADP [RHEA:14629]
  Location: Cytoplasm
  Evidence for the pathway: by sequence model

Sub-pathway: carbamoyl phosphate from bicarbonate
Step 1 of 1: Carbamoyl phosphate synthase large chain, gene carB (Mflv_3743), UniProt A4TBY6, EC 6.3.4.16, 6.3.5.5
  hydrogencarbonate + L-glutamine + 2 ATP + H2O = carbamoyl phosphate + L-glutamate + 2 ADP + phosphate + 2 H(+) [RHEA:18633]
  hydrogencarbonate + NH4(+) + 2 ATP = carbamoyl phosphate + 2 ADP + phosphate + 2 H(+) [RHEA:18029]
  Cofactors: Mg(2+), Mn(2+)
  Function: Large subunit of the glutamine-dependent carbamoyl phosphate synthetase (CPSase). CPSase catalyzes the formation of carbamoyl phosphate from the ammonia moiety of glutamine, carbonate, and phosphate donated by ATP, constituting the first step of 2 biosynthetic pathways, one leading to arginine and/or urea and the other to pyrimidine nucleotides. The large subunit (synthetase) binds the substrates ammonia (free or transferred from glutamine from the small subunit), hydrogencarbonate and ATP and carries out an ATP-coupled ligase reaction, activating hydrogencarbonate by forming carboxy phosphate which reacts with ammonia to form carbamoyl phosphate.
  Evidence for the pathway: by sequence model

Sub-pathway: L-arginine from L-ornithine and carbamoyl phosphate
Step 1 of 3: Ornithine carbamoyltransferase, gene argF (Mflv_3526), UniProt A4T9W6, EC 2.1.3.3
  carbamoyl phosphate + L-ornithine = L-citrulline + phosphate + H(+) [RHEA:19513]
  Location: Cytoplasm
  Evidence for the pathway: by sequence model
Step 2 of 3: Argininosuccinate synthase, gene argG (Mflv_3524), UniProt A4T9W4, EC 6.3.4.5
  L-citrulline + L-aspartate + ATP = 2-(N(omega)-L-arginino)succinate + AMP + diphosphate + H(+) [RHEA:10932]
  Location: Cytoplasm
  Evidence for the pathway: by sequence model
Step 3 of 3: Argininosuccinate lyase, gene argH (Mflv_3523), UniProt A4T9W3, EC 4.3.2.1
  2-(N(omega)-L-arginino)succinate = fumarate + L-arginine [RHEA:24020]
  Location: Cytoplasm
  Evidence for the pathway: by sequence model

Pathway: L-arginine biosynthesis (amino-acid biosynthesis) in Mycolicibacterium gilvum (strain PYR-GCK) (Mycobacterium gilvum (strain PYR-GCK)).
